C1z-C5a:O2x-*:C1x+C6a+O2b-C1b+C6a+O5a; O2b-O5a:P1b-*:C1z-C5a; O2x-O1a:C1z-*:C1y-C1c
KEGG reaction class RC00910 (atom-type changes at the reaction centre, the different atoms and the matched atoms)

Substrate-product pairs
* 3-Deoxy-D-manno-octulosonate / CMP-3-deoxy-D-manno-octulosonate

Reactions
* CTP + 3-Deoxy-D-manno-octulosonate <=> Diphosphate + CMP-3-deoxy-D-manno-octulosonate (R03351)
